RHEA:31759: dTDP-3-amino-3,4,6-trideoxy-alpha-D-glucopyranose N,N-dimethyltransferase

Enzyme classification: EC 2.1.1.234, dTDP-3-amino-3,4,6-trideoxy-alpha-D-glucopyranose N,N-dimethyltransferase
Equation: dTDP-3-amino-3,4,6-trideoxy-alpha-D-glucose + 2 S-adenosyl-L-methionine = dTDP-alpha-D-desosamine + 2 S-adenosyl-L-homocysteine + 2 H(+)
Left side:
- dTDP-3-amino-3,4,6-trideoxy-alpha-D-glucose [dTDP-3-azaniumyl-3,4,6-trideoxy-α-D-glucose(1−)]: CHEBI:63262; formula C16H26N3O13P2, charge -1; SMILES Cc1cn([C@H]2C[C@H](O)[C@@H](COP(=O)([O-])OP(=O)([O-])O[C@H]3O[C@H](C)C[C@H]([NH3+])[C@H]3O)O2)c(=O)[nH]c1=O
- 2 x S-adenosyl-L-methionine [S-adenosyl-L-methionine zwitterion]: CHEBI:59789; formula C15H23N6O5S, charge 1; SMILES C[S+](CC[C@H]([NH3+])C(=O)[O-])C[C@H]1O[C@@H](n2cnc3c(N)ncnc32)[C@H](O)[C@@H]1O
Right side:
- dTDP-alpha-D-desosamine [dTDP-α-D-desosamine(1−)]: CHEBI:63260; formula C18H30N3O13P2, charge -1; SMILES Cc1cn([C@H]2C[C@H](O)[C@@H](COP(=O)([O-])OP(=O)([O-])O[C@H]3O[C@H](C)C[C@H]([NH+](C)C)[C@H]3O)O2)c(=O)[nH]c1=O
- 2 x S-adenosyl-L-homocysteine [S-adenosyl-L-homocysteine zwitterion]: CHEBI:57856; formula C14H20N6O5S, charge 0; SMILES Nc1ncnc2c1ncn2[C@@H]1O[C@H](CSCC[C@H]([NH3+])C(=O)[O-])[C@@H](O)[C@H]1O
- 2 x H(+) [hydron]: CHEBI:15378; formula H, charge 1; SMILES [H+]
Reaction SMILES (left to right): CC1=CN([C@H]2C[C@H](O)[C@@H](COP(=O)([O-])OP(=O)([O-])O[C@H]3O[C@H](C)C[C@H]([NH3+])[C@H]3O)O2)C(=O)NC1=O.C[S+](CC[C@H]([NH3+])C(=O)[O-])C[C@H]1O[C@@H](N2C=NC3=C2N=CN=C3N)[C@H](O)[C@@H]1O.C[S+](CC[C@H]([NH3+])C(=O)[O-])C[C@H]1O[C@@H](N2C=NC3=C2N=CN=C3N)[C@H](O)[C@@H]1O>>CC1=CN([C@H]2C[C@H](O)[C@@H](COP(=O)([O-])OP(=O)([O-])O[C@H]3O[C@H](C)C[C@H]([NH+](C)C)[C@H]3O)O2)C(=O)NC1=O.NC1=NC=NC2=C1N=CN2[C@@H]1O[C@H](CSCC[C@H]([NH3+])C(=O)[O-])[C@@H](O)[C@H]1O.NC1=NC=NC2=C1N=CN2[C@@H]1O[C@H](CSCC[C@H]([NH3+])C(=O)[O-])[C@@H](O)[C@H]1O.[H+].[H+]
Status: approved, chemically balanced.
Cross-references: MetaCyc RXN-12767; KEGG R06427

Enzymes curated in Swiss-Prot (1 proteins, 1 organisms):
- Streptomyces venezuelae: desVI, dTDP-3-amino-3,4,6-trideoxy-alpha-D-glucopyranose N,N-dimethyltransferase (Q9ZGH6; physiological direction left-to-right; experimental; PMID:12119032)

Literature: PMID:18327916, PMID:12119032
